CTP biosynthesis via de novo pathway in Bordetella avium (strain 197N)

Class: Pyrimidine metabolism

Sub-pathway: UDP from UMP (UMPK route)
Step 1 of 1: Uridylate kinase, gene pyrH (BAV1736), UniProt Q2L160, EC 2.7.4.22
  UMP + ATP = UDP + ADP [RHEA:24400]
  Regulation: Inhibited by UTP.
  Location: Cytoplasm
  Evidence for the pathway: by sequence model

Sub-pathway: CTP from UDP
Step 2 of 2: CTP synthase, gene pyrG (BAV1165), UniProt Q2KZF8, EC 6.3.4.2
  UTP + L-glutamine + ATP + H2O = CTP + L-glutamate + ADP + phosphate + 2 H(+) [RHEA:26426]
  L-glutamine + H2O = L-glutamate + NH4(+) [RHEA:15889]
  UTP + NH4(+) + ATP = CTP + ADP + phosphate + 2 H(+) [RHEA:16597]
  Regulation: Allosterically activated by GTP, when glutamine is the substrate; GTP has no effect on the reaction when ammonia is the substrate. The allosteric effector GTP functions by stabilizing the protein conformation that binds the tetrahedral intermediate(s) formed during glutamine hydrolysis. Inhibited by the product CTP, via allosteric rather than competitive inhibition.
  Function: Catalyzes the ATP-dependent amination of UTP to CTP with either L-glutamine or ammonia as the source of nitrogen. Regulates intracellular CTP levels through interactions with the four ribonucleotide triphosphates.
  Evidence for the pathway: by sequence model
